Reaction: Diploptene + S-Adenosyl-L-methionine + Reduced acceptor <=> Adenosylhopane + L-Methionine + Acceptor
KEGG reaction R11112

Equation:
Diploptene + S-Adenosyl-L-methionine + Reduced acceptor <=> Adenosylhopane + L-Methionine + Acceptor

Compounds:
- S-Adenosyl-L-methionine (C00019, C15H22N6O5S)
- Acceptor (C00028)
- Reduced acceptor (C00030)
- L-Methionine (C00073, C5H11NO2S)
- Diploptene (C06310, C30H50)
- Adenosylhopane (C21117, C40H63N5O3)

Substrate-product pairs:
- S-Adenosyl-L-methionine / L-Methionine (RC00021)

Comment:
- radical SAM
